RHEA:84711: 3-oxo-(7Z)-decenoyl-CoA + CoA = (5Z)-octenoyl-CoA + acetyl-CoA

Left side:
- 3-oxo-(7Z)-decenoyl-CoA [3-oxo-(7Z)-decenoyl-CoA(4−)]: CHEBI:233855; formula C31H46N7O18P3S, charge -4; SMILES CC/C=C\CCCC(=O)CC(=O)SCCNC(=O)CCNC(=O)[C@H](O)C(C)(C)COP(=O)([O-])OP(=O)([O-])OC[C@H]1O[C@@H](n2cnc3c(N)ncnc32)[C@H](O)[C@@H]1OP(=O)([O-])[O-]
- CoA [coenzyme A(4−)]: CHEBI:57287; formula C21H32N7O16P3S, charge -4; SMILES CC(C)(COP(=O)([O-])OP(=O)([O-])OC[C@H]1O[C@@H](n2cnc3c(N)ncnc32)[C@H](O)[C@@H]1OP(=O)([O-])[O-])[C@@H](O)C(=O)NCCC(=O)NCCS
Right side:
- (5Z)-octenoyl-CoA [(5Z)-octenoyl-CoA(4−)]: CHEBI:233856; formula C29H44N7O17P3S, charge -4; SMILES CC/C=C\CCCC(=O)SCCNC(=O)CCNC(=O)[C@H](O)C(C)(C)COP(=O)([O-])OP(=O)([O-])OC[C@H]1O[C@@H](n2cnc3c(N)ncnc32)[C@H](O)[C@@H]1OP(=O)([O-])[O-]
- acetyl-CoA [acetyl-CoA(4−)]: CHEBI:57288; formula C23H34N7O17P3S, charge -4; SMILES CC(=O)SCCNC(=O)CCNC(=O)[C@H](O)C(C)(C)COP(=O)([O-])OP(=O)([O-])OC[C@H]1O[C@@H](n2cnc3c(N)ncnc32)[C@H](O)[C@@H]1OP(=O)([O-])[O-]
Reaction SMILES (left to right): CC/C=C\CCCC(=O)CC(=O)SCCNC(=O)CCNC(=O)[C@H](O)C(C)(C)COP(=O)([O-])OP(=O)([O-])OC[C@H]1O[C@@H](N2C=NC3=C2N=CN=C3N)[C@H](O)[C@@H]1OP(=O)([O-])[O-].CC(C)(COP(=O)([O-])OP(=O)([O-])OC[C@H]1O[C@@H](N2C=NC3=C2N=CN=C3N)[C@H](O)[C@@H]1OP(=O)([O-])[O-])[C@@H](O)C(=O)NCCC(=O)NCCS>>CC/C=C\CCCC(=O)SCCNC(=O)CCNC(=O)[C@H](O)C(C)(C)COP(=O)([O-])OP(=O)([O-])OC[C@H]1O[C@@H](N2C=NC3=C2N=CN=C3N)[C@H](O)[C@@H]1OP(=O)([O-])[O-].CC(=O)SCCNC(=O)CCNC(=O)[C@H](O)C(C)(C)COP(=O)([O-])OP(=O)([O-])OC[C@H]1O[C@@H](N2C=NC3=C2N=CN=C3N)[C@H](O)[C@@H]1OP(=O)([O-])[O-]
Status: preliminary, chemically balanced.
Gene Ontology function: GO:0003988 acetyl-CoA C-acyltransferase activity
Comment: Inferred from experimental evidence in parent RHEA:78903.
Specific form of: a medium-chain fatty acyl-CoA + acetyl-CoA = a medium-chain 3-oxoacyl-CoA + CoA (RHEA:78903)

Enzymes curated in Swiss-Prot (6 proteins, 6 organisms):
- Bos taurus (Bovine): HADHB, Trifunctional enzyme subunit beta, mitochondrial (O46629; physiological direction left-to-right; by similarity)
- Homo sapiens (Human): HADHB, Trifunctional enzyme subunit beta, mitochondrial (P55084; physiological direction left-to-right; curator inference; PMID:1550553, PMID:38372965)
- Macaca fascicularis (Crab-eating macaque) (Cynomolgus monkey): HADHB, Trifunctional enzyme subunit beta, mitochondrial (Q8HXX4; physiological direction left-to-right; by similarity)
- Mus musculus (Mouse): Hadhb, Trifunctional enzyme subunit beta, mitochondrial (Q99JY0; physiological direction left-to-right; by similarity)
- Pan troglodytes (Chimpanzee): HADHB, Trifunctional enzyme subunit beta, mitochondrial (Q5R1W7; physiological direction left-to-right; by similarity)
- Rattus norvegicus (Rat): Hadhb, Trifunctional enzyme subunit beta, mitochondrial (Q60587; physiological direction left-to-right; by similarity)

Literature: PMID:26474213
